Curated chemical-gene interactions, Comparative Toxicogenomics Database
Organism: Cavia

Effects on cell and tissue processes:
- the compound results in decreased apoptotic process, in Myocytes, Cardiac (PMID 16845217)

Compound: cerivastatin (MeSH C086276)
